clavatol biosynthetic gene cluster from Penicillium crustosum (MIBiG BGC0002196)

Organism: Penicillium crustosum (NCBI taxon 36656)
Biosynthetic class: PKS
Locus: MK360918.1, positions 1-36246. Evidence linking the locus to the compound: Heterologous expression; Enzymatic assays
Annotation: completeness unknown, quality questionable.

Compounds
clavatol: bioactivity: antifungal at 0.011 mg/mL

Genes, in cluster order
QBK15039.1 (476 aa, + strand): transcript activitor ClaA
QBK15040.1 (214 aa, - strand): hypothetical protein ClaB
QBK15041.1 (878 aa, + strand): enoyl-CoA hydratase/isomerase ClaC. predicted role: biosynthetic, additional; domain order ECH
QBK15042.1 (338 aa, - strand): clavatol oxidase ClaD. predicted role: biosynthetic, additional; domains 2OG-FeII_Oxy
QBK15043.1 (265 aa, + strand): hypothetical protein ClaE
QBK15044.1 (2587 aa, + strand): clavatol synthase ClaF. predicted role: biosynthetic; domain order SAT - PKS_KS(Iterative-KS) - PKS_AT - PP-binding - cMT - TD
QBK15045.1 (743 aa, - strand): hypothetical protein ClaG. predicted role: transport
QBK15046.1 (308 aa, - strand): hydrolase ClaH
QBK15047.1 (2346 aa, - strand): polyketide synthase ClaI. predicted role: biosynthetic; domain order PKS_KS(Iterative-KS) - PKS_AT - PKS_DH - PKS_ER - PKS_KR - PKS_PP
QBK15048.1 (438 aa, - strand): cytochrome P450 ClaJ. predicted role: biosynthetic, additional; domains p450

References: PMID 30811183, doi:10.1007/s00253-008-1371-z